soybean saponin I biosynthesis (MetaCyc pathway; reactions matched in BKMS-react)

- germanicol synthase (EC 5.4.99.34) [Arabidopsis thaliana LUP1]; beta-amyrin synthase (EC 5.4.99.39) [Arabidopsis thaliana LUP1, LUP2, BAS]; alpha-amyrin synthase (EC 5.4.99.40) [Arabidopsis thaliana LUP2]; lupeol synthase (EC 5.4.99.41) [Arabidopsis thaliana LUP1, LUP2]: (3S)-2,3-epoxy-2,3-dihydrosqualene = beta-amyrin
   note: natural substrates
   ids: KEGG R06469; MetaCyc RXN-7570; BRENDA BR48944
- soyasapogenol glucuronosyltransferase (EC 2.4.1.262): UDP-alpha-D-glucuronate + soyasapogenol B = UDP + soyasapogenol B 3-O-beta-D-glucuronide
   note: natural substrates
   ids: MetaCyc RXN-8086; BRENDA BR49615
- soyasapogenol B glucuronide galactosyltransferase (EC 2.4.1.272): UDP-alpha-D-galactose + soyasapogenol B 3-O-beta-D-glucuronide = UDP + soyasaponin III
   note: natural substrates
   ids: MetaCyc RXN-12319; BRENDA BR49759
- soyasaponin III rhamnosyltransferase (EC 2.4.1.273): UDP-beta-L-rhamnose + soyasaponin III = UDP + soyasaponin I
   note: natural substrates
   ids: MetaCyc RXN-12320; BRENDA BR49760
- beta-amyrin 24-hydroxylase (EC 1.14.14.134): beta-amyrin + reduced [NADPH-hemoprotein reductase] + dioxygen = 24-hydroxy-beta-amyrin + oxidized [NADPH-hemoprotein reductase] + H2O
   note: natural substrates, generic, protein
   ids: MetaCyc RXN-8082
-  (EC 1.14.14.M31): beta-amyrin + reduced [NADPH-hemoprotein reductase] + dioxygen = sophoradiol + oxidized [NADPH-hemoprotein reductase] + H2O
   note: natural substrates, generic, protein
   ids: MetaCyc RXN-8083
- beta-amyrin 24-hydroxylase (EC 1.14.14.134): sophoradiol + reduced [NADPH-hemoprotein reductase] + dioxygen = soyasapogenol B + oxidized [NADPH-hemoprotein reductase] + H2O
   note: natural substrates, generic, protein
   ids: MetaCyc RXN-8084
-  (EC 1.14.14.M31): 24-hydroxy-beta-amyrin + reduced [NADPH-hemoprotein reductase] + dioxygen = soyasapogenol B + oxidized [NADPH-hemoprotein reductase] + H2O
   note: This reaction is catalyzed by the cytochrome P-450 CYP72A61v2 |CITS: [25951908]|.; natural substrates, generic, protein
   ids: MetaCyc RXN-8085
Gene names in square brackets are Swiss-Prot proteins with that EC number.